MNXR205741: reaction in the MetaNetX namespace

Reaction: diphosphate (MNXM11) + tRNA-Containing-6-Isopentenyladenosine (MNXM1563849) = dimethylallyl diphosphate (MNXM132) + tRNA (MNXM1563852)
Not balanced or not checked.
Compounds:
- diphosphate (MNXM11; chebi:33019), HO7P2, charge -3, SMILES [H]OP(=O)([O-])OP(=O)([O-])[O-]
- tRNA-Containing-6-Isopentenyladenosine (MNXM1563849; vmhM:M03060), C25H38N5O19P3*2, charge 0, SMILES [*][C@@H]1O[C@H](COP(=O)(O)O[C@H]2[C@@H](O)[C@H](N3C=NC4=C(NCC=C(C)C)N=CN=C43)O[C@@H]2COP(=O)(O)O[C@H]2[C@@H](O)[C@H]([*])O[C@@H]2COP(=O)(O)O)[C@@H](O)[C@H]1O
- dimethylallyl diphosphate (MNXM132; chebi:57623), C5H9O7P2, charge -3, SMILES CC(C)=CCOP(=O)([O-])OP(=O)([O-])[O-]
- tRNA (MNXM1563852; vmhM:M03083), C15H25O16P2*3, charge 0, SMILES [*][C@@H]1O[C@H](COP(=O)(O)O[C@H]2[C@@H](O)[C@H]([*])O[C@@H]2COP(=O)(O)O[C@H]2[C@@H](O)[C@H]([*])O[C@@H]2CO)[C@@H](O)[C@H]1O

The same reaction in each source database:
- VMH HMR_9523: Diphosphate + tRNA-Containing-6-Isopentenyladenosine => Dimethylallyl diphosphate + tRNA
